MNXR146539: thioredoxin-dependent peroxiredoxin

Reaction: an oxidized thioredoxin (MNXM729078) + 2 H2O (WATER) = H2O2 (MNXM732620) + a reduced thioredoxin (MNXM741335)
Mass and charge balanced.
Compounds:
- an oxidized thioredoxin (MNXM729078; metacycM:Ox-Thioredoxin), C10H12N4O4S2*4, charge 0, SMILES [*]NC1CSSCC(C([*])=O)NC(=O)C([*])NC(=O)C([*])NC1=O
- H2O (WATER; mnx:WATER), H2O, charge 0, SMILES [H]O[H]
- H2O2 (MNXM732620; chebi:16240), H2O2, charge 0, SMILES [H]OO[H]
- a reduced thioredoxin (MNXM741335; metacycM:Red-Thioredoxin), C10H14N4O4S2*4, charge 0, SMILES [*]NC(CS)C(=O)NC([*])C(=O)NC([*])C(=O)NC(CS)C([*])=O
EC numbers: 1.11.1.24 (thioredoxin-dependent peroxiredoxin)

The same reaction in each source database:
- MetaCyc RXN-22620: a reduced thioredoxin + hydrogen peroxide => an oxidized thioredoxin + 2 H2O
- MetaCyc RXN0-267: a reduced thioredoxin + hydrogen peroxide => an oxidized thioredoxin + 2 H2O
